FGF1-ITGAV-ITGB3 complex
Homo sapiens, CORUM

The direct binding of FGF1 to soluble and cell-surface integrin alphavbeta3 (= ITGAV-ITGB3) plays a role in FGF1 signaling. An FGF1 mutant (R50E) was identified that was defective in integrin binding but still bound to heparin and FGFR. R50E was defective in inducing DNA synthesis, cell proliferation, cell migration, and chemotaxis, suggesting that the direct integrin binding to FGF1 is critical for FGF signaling.

Synonyms: AlphaV-Beta3-FGF1 complex
Functions: fibroblast growth factor receptor signaling pathway
Disease: FGF1 and FGF2 are responsible for resistance to chemotherapeuticagents in cancer and are also pro-inflammatory growth factors that play a role in pathological angiogenesis in chronic inflammatory diseases.
Cell line: K562 cells
Purification: antibody array
Reference: PMID 18441324

Subunits (3):
- FGF1 (fibroblast growth factor 1): Fibroblast growth factor 1
- ITGAV (integrin subunit alpha V): Integrin alpha-V
- ITGB3 (integrin subunit beta 3): Integrin beta-3
